barbituric acid
Rattus norvegicus, Comparative Toxicogenomics Database, MeSH C032232

Barbituric acid analog results in decreased activity of protein:
- Maob (PMID 24300193)
